secoisolariciresinol dehydrogenase
Rhea reaction RHEA:33887

Enzyme classification: EC 1.1.1.331, secoisolariciresinol dehydrogenase
Equation: (-)-secoisolariciresinol + 2 NAD(+) = (-)-matairesinol + 2 NADH + 2 H(+)
Left side:
- (-)-secoisolariciresinol [(−)-secoisolariciresinol]: CHEBI:65004; formula C20H26O6, charge 0; SMILES COc1cc(C[C@@H](CO)[C@H](CO)Cc2ccc(O)c(OC)c2)ccc1O
- 2 x NAD(+) [NAD(1−)]: CHEBI:57540; formula C21H26N7O14P2, charge -1; SMILES NC(=O)c1ccc[n+]([C@@H]2O[C@H](COP(=O)([O-])OP(=O)([O-])OC[C@H]3O[C@@H](n4cnc5c(N)ncnc54)[C@H](O)[C@@H]3O)[C@@H](O)[C@H]2O)c1
Right side:
- (-)-matairesinol [(−)-matairesinol]: CHEBI:6698; formula C20H22O6, charge 0; SMILES COc1cc(C[C@H]2COC(=O)[C@@H]2Cc2ccc(O)c(OC)c2)ccc1O
- 2 x NADH [NADH(2−)]: CHEBI:57945; formula C21H27N7O14P2, charge -2; SMILES NC(=O)C1=CN([C@@H]2O[C@H](COP(=O)([O-])OP(=O)([O-])OC[C@H]3O[C@@H](n4cnc5c(N)ncnc54)[C@H](O)[C@@H]3O)[C@@H](O)[C@H]2O)C=CC1
- 2 x H(+) [hydron]: CHEBI:15378; formula H, charge 1; SMILES [H+]
Reaction SMILES (left to right): COC1=CC(C[C@@H](CO)[C@H](CO)CC2=CC=C(O)C(OC)=C2)=CC=C1O.NC(=O)C1=CC=C[N+]([C@@H]2O[C@H](COP(=O)([O-])OP(=O)([O-])OC[C@H]3O[C@@H](N4C=NC5=C4N=CN=C5N)[C@H](O)[C@@H]3O)[C@@H](O)[C@H]2O)=C1.NC(=O)C1=CC=C[N+]([C@@H]2O[C@H](COP(=O)([O-])OP(=O)([O-])OC[C@H]3O[C@@H](N4C=NC5=C4N=CN=C5N)[C@H](O)[C@@H]3O)[C@@H](O)[C@H]2O)=C1>>COC1=CC(C[C@H]2COC(=O)[C@@H]2CC2=CC=C(O)C(OC)=C2)=CC=C1O.NC(=O)C1=CN([C@@H]2O[C@H](COP(=O)([O-])OP(=O)([O-])OC[C@H]3O[C@@H](N4C=NC5=C4N=CN=C5N)[C@H](O)[C@@H]3O)[C@@H](O)[C@H]2O)C=CC1.NC(=O)C1=CN([C@@H]2O[C@H](COP(=O)([O-])OP(=O)([O-])OC[C@H]3O[C@@H](N4C=NC5=C4N=CN=C5N)[C@H](O)[C@@H]3O)[C@@H](O)[C@H]2O)C=CC1.[H+].[H+]
Status: approved, chemically balanced.
Gene Ontology function: GO:0120529 secoisolariciresinol dehydrogenase activity
Cross-references: KEGG R10129; MetaCyc RXN-13433

Enzymes curated in Swiss-Prot (3 proteins, 3 organisms):
- Forsythia intermedia (Border forsythia) (Forsythia suspensa x Forsythia viridissima): Secoisolariciresinol dehydrogenase (Q94KL7; experimental; PMID:11278426)
- Podophyllum peltatum (American mandrake): Secoisolariciresinol dehydrogenase (Q94KL8; experimental; PMID:11278426, PMID:15653677, PMID:16493463)
- Sinopodophyllum hexandrum (Himalayan may apple) (Podophyllum hexandrum): SDH, Secoisolariciresinol dehydrogenase (A3F5F0; physiological direction left-to-right; experimental; PMID:26359402)

Literature: PMID:16493463, PMID:15653677, PMID:11278426
